A KEGG ortholog group

Reactions catalysed
* Teasterone <=> 3-Dehydroteasterone (R07444)
* 6-Deoxoteasterone <=> 3-Dehydro-6-deoxoteasterone (R07449)

Pathways
* Brassinosteroid biosynthesis (map00905)
* Metabolic pathways (map01100)
* Biosynthesis of secondary metabolites (map01110)

Functional classification
* KEGG Orthology (KO) > Brite Hierarchies > Protein families: metabolism > Cytochrome P450
* Cytochrome P450 > Cytochrome P450, plant type > CYP90 family

Name of this ortholog: steroid 3-oxidase
KEGG ortholog K09589
Symbol: CYP90D2, D2
EC: 1.14.-.-

Genes in model organisms
* Oryza sativa japonica (Japanese rice): CYP90D2, 9266092

References
* Hong Z et al. A rice brassinosteroid-deficient mutant, ebisu dwarf (d2), is caused by a loss of function of a new member of cytochrome P450. Plant Cell 15:2900-10 (2003) doi:10.1105/tpc.014712
